Cross-talk from A1-adrenergic receptors (A1-ARs) to INSR/INSRR receptors in the heart: possible mechanisms
The insulin receptor family in the heart: new light on old insights. Angela Clerk, et al. Biosci Rep. 2022 Jul 29;42(7):BSR20221212. PMC9297685, F3

(i) α1-ARs are G-protein-coupled receptors that couple through Gαq to activate phospholipase C (PLC) β and possibly PLCε. PLCβ/ε hydrolyses phosphatidylinositol 4,5 bisphosphate (PIP2) to produce diacylglycerol (DAG) which activates protein kinase C (PKC) family members and guanine nucleotide exchange factors for Ras (e.g. RasGRP). This results in activation of the ERK1/2 cascade that affects downstream signalling and gene expression. (ii) Activation of the small G protein Rac1 results in an increase in production of reactive oxygen species (ROS) via NADPH oxidases (NOX). ROS inhibit protein tyrosine phosphatases (PTPs), and this may lead to increased tyrosine phosphorylation of INSRs/INSRRs, with receptor activation and downstream signalling. (iii) Src family kinases (SFKs) may be activated, possibly by phosphatidic acid produced by phospholipase D (activated by PKC; pathway not shown). SFKs may phosphorylate INSRs/INSRRs directly to cause receptor activation. (iv) α1-ARs increase intracellular pHi via an unknown mechanism and this needs to be neutralised. SFKs phosphorylate anion exchanger 3 (AE3) to increase exchange of Cl− and HCO3− delivering HCO3− to the extracellular space. Intracellular HCO3− is probably generated by carbonic anhydrase II (CAII). Simultaneous production of H+ reduces intracellular pHi. Extracellular HCO3− may increase extracellular pHo to activate INSRRs via a conformational change of the extracellular α-subunit.

Candidate Mus musculus genes, from OCR of the figure and alias matching: Rac1, ras, Pdk1
